RHEA:75451: (9Z,12Z)-octadecadienoate + AH2 + O2 = (13S)-hydroxy-(9Z,11E)-octadecadienoate + A + H2O

Participants:
- (9Z,12Z)-octadecadienoate [linoleate]: CHEBI:30245; formula C18H31O2, charge -1; SMILES CCCCC/C=C\C/C=C\CCCCCCCC(=O)[O-]
- AH2 [hydrogen donor]: CHEBI:17499; formula H2R, charge 0; SMILES [H]*[H]
- O2 [dioxygen]: CHEBI:15379; formula O2, charge 0; SMILES O=O
- (13S)-hydroxy-(9Z,11E)-octadecadienoate [13(S)-HODE(1−)]: CHEBI:90850; formula C18H31O3, charge -1; SMILES CCCCC[C@H](O)/C=C/C=C\CCCCCCCC(=O)[O-]
- A [hydrogen acceptor]: CHEBI:13193; formula R, charge 0; SMILES *
- H2O [water]: CHEBI:15377; formula H2O, charge 0; SMILES O
Reaction SMILES (left to right): CCCCC/C=C\C/C=C\CCCCCCCC(=O)[O-].[H]*[H].O=O>>CCCCC[C@H](O)/C=C/C=C\CCCCCCCC(=O)[O-].*.[H]O[H]
Status: approved, chemically balanced.
Specific form of: (9Z,12Z)-octadecadienoate + AH2 + O2 = 13-hydroxy-(9Z,11E)-octadecadienoate + A + H2O (RHEA:50860)

Enzymes curated in Swiss-Prot (17 proteins, 11 organisms):
- Ovis aries (Sheep): PTGS1, Prostaglandin G/H synthase 1 (P05979; physiological direction left-to-right; experimental; PMID:9448728); PTGS2, Prostaglandin G/H synthase 2 (P79208; physiological direction left-to-right; experimental; PMID:9448728)
- Bos taurus (Bovine): PTGS1, Prostaglandin G/H synthase 1 (O62664; physiological direction left-to-right; by similarity); PTGS2, Prostaglandin G/H synthase 2 (O62698; physiological direction left-to-right; by similarity)
- Canis lupus familiaris (Dog) (Canis familiaris): PTGS1, Prostaglandin G/H synthase 1 (Q8HZR1; physiological direction left-to-right; by similarity)
- Cavia porcellus (Guinea pig): PTGS2, Prostaglandin G/H synthase 2 (P70682; physiological direction left-to-right; by similarity)
- Equus caballus (Horse): PTGS2, Prostaglandin G/H synthase 2 (O19183; physiological direction left-to-right; by similarity)
- Gallus gallus (Chicken): PTGS2, Prostaglandin G/H synthase 2 (P27607; physiological direction left-to-right; by similarity)
- Homo sapiens (Human): PTGS1, Prostaglandin G/H synthase 1 (P23219; physiological direction left-to-right; by similarity); PTGS2, Prostaglandin G/H synthase 2 (P35354; physiological direction left-to-right; by similarity)
- Mus musculus (Mouse): Ptgs1, Prostaglandin G/H synthase 1 (P22437; physiological direction left-to-right; by similarity); Ptgs2, Prostaglandin G/H synthase 2 (Q05769; physiological direction left-to-right; by similarity)
- Neogale vison (American mink) (Mustela vison): PTGS2, Prostaglandin G/H synthase 2 (O62725; physiological direction left-to-right; by similarity)
- Oryctolagus cuniculus (Rabbit): PTGS2, Prostaglandin G/H synthase 2 (O02768; physiological direction left-to-right; by similarity); PTGS1, Prostaglandin G/H synthase 1 (O97554; physiological direction left-to-right; by similarity)
- Rattus norvegicus (Rat): Ptgs2, Prostaglandin G/H synthase 2 (P35355; physiological direction left-to-right; by similarity); Ptgs1, Prostaglandin G/H synthase 1 (Q63921; physiological direction left-to-right; by similarity)

Literature: PMID:9448728
